# Vision Disability
Organism: Homo sapiens
Source: DisGeNet, disease

Members (6):
- ATXN7, CLN6, TSEN2, TSEN34, TSEN54, TTPA